Selenoamino acid metabolism in Homo sapiens
Subsystem of RECON1, a genome-scale metabolic model of Homo sapiens. It holds 12 reactions and 17 genes.

- H2O + Se-Adenosylselenohomocysteine → Adenosine + Selenohomocysteine in the cytosol. Se-Adenosylselenohomocysteine hydrolase (EC 3.3.1.1), encoded by AHCYL2 or AHCYL1 or AHCYL1 or AHCY.
- Selenohomocysteine + L-Serine → H2O + Selenocystathionine in the cytosol. Selanocystathionine beta-synthase (EC 4.2.1.22), encoded by CBS.
- H2O + Selenocystathionine → 2-Oxobutanoate + Ammonium + Selenocysteine in the cytosol. Selanocystathionine g-lyase (EC 4.4.1.1), encoded by CTH or CTH.
- Dithiothreitol + Selenocysteine → L-Alanine + Oxidized dithiothreitol + H+ + Selenide in the cytosol. Selenocysteine lyase, encoded by SCLY.
- ATP + H2O + Selenide → AMP + Phosphate + Selenophosphate in the cytosol. Selenophosphate synthase (EC 2.7.9.3), encoded by SEPHS1 or SEPHS2.
- Pyridoxine 5'-phosphate + Selenocysteine → L-Alanine + H+ + Pyridoxal 5'-phosphate + Selenide in the cytosol. Selenocysteine lyase, encoded by SCLY.
- Se-Adenosylselenohomocysteine [cytosol] ⇌ Se-Adenosylselenohomocysteine [nucleus]. Se-adenosyl-seleno-L-homocysteine nuclear transport, no gene assigned.
- ATP + H+ + Selenate → Adenylylselenate + Diphosphate in the cytosol. Selenate adenylyltransferase (EC 2.7.7.4), encoded by PAPSS2 or PAPSS1.
- Adenylylselenate + ATP → 3'-Phosphoadenylylselenate + ADP + H+ in the cytosol. Adenylyl-selenate kinase (EC 2.7.1.25), encoded by PAPSS2 or PAPSS1.
- ATP + H2O + Selenomethionine → Phosphate + Diphosphate + Se-Adenosylselenomethionine in the cytosol. Selenomethionine adenosyltransferase (EC 2.5.1.6), encoded by MAT1A or (MAT2A and MAT2B) or (MAT2B and MAT2A).
- Se-Adenosylselenomethionine [cytosol] ⇌ Se-Adenosylselenomethionine [nucleus]. Se-adenosyl-seleno-L-methionine nuclear transport, no gene assigned.
- DNA + Se-Adenosylselenomethionine → DNA 5-methylcytosine + H+ + Se-Adenosylselenohomocysteine in the nucleus. DNA (cytosine-5-)-methyltransferase, nucleus, encoded by DNMT3A or TRDMT1 or DNMT1 or DNMT3B or TRDMT1 or TRDMT1 or DNMT3A or DNMT3B or TRDMT1 or DNMT3A or DNMT3A or TRDMT1 or DNMT3B or DNMT3B or TRDMT1.